Reaction: diphosphate + a jasmonoyl-L-isoleucine + H(+) + AMP = ATP + L-isoleucine + a jasmonate
Mass and charge balanced.
Compounds:
- diphosphate (MNXM11; chebi:33019), HO7P2, charge -3, SMILES [H]OP(=O)([O-])OP(=O)([O-])[O-]
- a jasmonoyl-L-isoleucine (MNXM18786; metacycM:Jasmonoyl-Isoleucines), C18H28NO4, charge -1, SMILES CC/C=C\CC1C(=O)CCC1CC(=O)N[C@H](C(=O)[O-])[C@@H](C)CC
- H(+) (MNXM1; mnx:PROTON), H, charge 1, SMILES [H+]
- AMP (MNXM728294; chebi:456215), C10H12N5O7P, charge -2, SMILES NC1=NC=NC2=C1N=CN2[C@@H]1O[C@H](COP(=O)([O-])[O-])[C@@H](O)[C@H]1O
- ATP (MNXM3; chebi:30616), C10H12N5O13P3, charge -4, SMILES NC1=NC=NC2=C1N=CN2[C@@H]1O[C@H](COP(=O)([O-])OP(=O)([O-])OP(=O)([O-])[O-])[C@@H](O)[C@H]1O
- L-isoleucine (MNXM728337; chebi:58045), C6H13NO2, charge 0, SMILES CC[C@H](C)[C@H]([NH3+])C(=O)[O-]
- a jasmonate (MNXM733251; chebi:136184), C12H17O3, charge -1, SMILES CC/C=C\CC1C(=O)CCC1CC(=O)[O-]

The same reaction in each source database:
- MetaCyc: a jasmonate + L-isoleucine + ATP => a jasmonoyl-L-isoleucine + AMP + diphosphate + H+
- ModelSEED: ATP + L-Isoleucine + Jasmonic-Acids = PPi + AMP + 2 H+ + Jasmonoyl-Isoleucines

Names: RXN-10455.c; RXN-10455.v; jasmonoyl--L-amino acid ligase
EC numbers: 6.3.-.-; 6.3.2.52 (jasmonoyl--L-amino acid ligase)
Source identifiers: MetaCyc RXN-10455, ModelSEED rxn20928, ModelSEED rxn20929
MetaNetX MNXR116384
